MNXR122626: reaction in the MetaNetX namespace

Reaction: N-(beta-D-glucosyl)-(indol-3-yl)acetyl-L-glutamate + a non glucosylated D-glucose acceptor = Indole-3-acetyl-L-glutamic acid + a D-glucoside
Not balanced or not checked.
EC numbers: 2.4.1

The same reaction in each source database:
- MetaCyc RXN-9075: (indol-3-yl)acetyl-L-glutamate + a glucosylated D-glucose acceptor => N-(beta-D-glucosyl)-(indol-3-yl)acetyl-L-glutamate + a non glucosylated D-glucose acceptor
